# MMP8
Organism: Homo sapiens

Complexes listed under this subunit:
- MMP8 x2 [PDB; PDB:3dng, PDB:2oy2, PDB:2oy4, PDB:3dpf, PDB:1kbc]